Transcription factor: MEIS2 (Meis homeobox 2)
Species: Homo sapiens
Database: OmniPath curated transcription factor targets

Targets, with the resources that list them (5):
- BNIP3L (BCL2 interacting protein 3 like): KEGG
- CDH1 (cadherin 1): CollecTRI, NTNU.Curated, SIGNOR; PMID 21746878
- CDKN2A (cyclin dependent kinase inhibitor 2A): CollecTRI, NTNU.Curated, SIGNOR; PMID 21746878
- DRD1 (dopamine receptor D1): CollecTRI, GOA, PAZAR, TFactS; PMID 10764806
- IL17RB (interleukin 17 receptor B): CollecTRI, DoRothEA, TRRUST; PMID 25043012
